# RXRB
Organism: Homo sapiens
Identifier: P28702
Protein name: Retinoic acid receptor RXR-beta

Regulation collected from pathway and interaction resources:
1. RARA (Retinoic acid receptor alpha) activates RXRB [HINT, HPRD, HuRI, IntAct, Lit-BM-17, SPIKE, SignaLink3, Wang; PMID 25303530, 26871637, 15604093, 16189514, 20211142, 21988832, 29892012, 31515488, 32296183, 1310259, 16713569, 10828175, 23331499]
2. RARB (Retinoic acid receptor beta) activates RXRB [HINT, HPRD, HuRI, IntAct, SIGNOR, SPIKE, SignaLink3, Wang; PMID 1331778, 26871637, 15604093, 25416956, 32296183, 1310351, 1310259, 12112017, 23331499]
3. RARG (Retinoic acid receptor gamma) activates RXRB [HINT, HPRD, HuRI, IntAct, SIGNOR, SPIKE, SignaLink3, Wang; PMID 33961781, 15604093, 32296183, 1310351, 1310259, 10721822, 18988627, 23331499]
4. NR1H2 (Oxysterols receptor LXR-beta) activates RXRB [BioGRID, HINT, HPRD, HuRI, Lit-BM-17, SPIKE, SignaLink3, Wang; PMID 10187832, 27011007, 27599745, 15604093, 16189514, 14993927, 23331499]
5. NRIP1 (Nuclear receptor-interacting protein 1) activates RXRB [HINT, HPRD, SPIKE, SignaLink3, Wang; PMID 11278635, 12403842, 12549917, 9013766, 9626662, 16189514, 23331499]
6. NR4A2 (Nuclear receptor subfamily 4 group A member 2) activates RXRB [HINT, HPRD, SPIKE, SignaLink3; PMID 7705655, 7758108, 15604093, 16189514, 23331499, 9636132]
7. PPARG (Peroxisome proliferator-activated receptor gamma) activates RXRB [HPRD, InnateDB, IntAct, Lit-BM-17, SignaLink3, Wang; PMID 15604093, 20211142, 22205725, 25609649, 15130092, 23331499]
8. NR0B2 (Nuclear receptor subfamily 0 group B member 2) activates RXRB [HPRD, SPIKE, SignaLink3; PMID 10594021, 16189514, 10845098, 23331499]
9. PPARD (Peroxisome proliferator-activated receptor delta) activates RXRB [HPRD, Lit-BM-17, SignaLink3, Wang; PMID 15604093, 22205725, 12576510, 23331499]
10. THRA (Thyroid hormone receptor alpha) activates RXRB [HPRD, SPIKE, SignaLink3; PMID 1331778, 16189514, 10845098, 23331499]
11. VDR (Vitamin D3 receptor) activates RXRB [HPRD, Lit-BM-17, SignaLink3; PMID 15604093, 21988832, 11094341, 23331499]
12. THRB (Thyroid hormone receptor beta) activates RXRB [HPRD, SignaLink3; PMID 15604093, 12585964, 23331499]
13. NR2F1 (COUP transcription factor 1) activates RXRB [SignaLink3; PMID 10900149, 23331499]
14. NR2F2 (COUP transcription factor 2) activates RXRB [SignaLink3; PMID 10900149, 23331499]
15. PPARA (Peroxisome proliferator-activated receptor alpha) activates RXRB [SignaLink3, Wang; PMID 23331499, 8384714]
16. Signalling regulators without a cited paper, each activates RXRB: AKT1, MAPK1, MAPK3, PRKCA, PRKCG [Wang]
17. FOXP3 (Forkhead box protein P3) regulates transcription of RXRB [HTRIdb; PMID 20554955]
18. THRA (Thyroid hormone receptor alpha) induces transcription of RXRB [NTNU.Curated; PMID 8294402]
19. Small molecules without a cited paper, each acts on RXRB: 444795, 449171, 82146 [CancerDrugsDB]
20. Binding partners, no direction known: NR1H4 [HINT, HuRI, IntAct, Wang; PMID 26871637, 33961781, 28514442, 32296183]; NR1I2 [HPRD, SPIKE; PMID 15604093, 9727070, 16189514]; RXRB [HINT, HPRD; PMID 11782480, 27599745]; SPOP [HPRD, SPIKE; PMID 16189514]

Intercellular roles and location: intracellular, receptor
SignaLink pathways: Nuclear hormone receptor